Reaction: GDP-L-fucose + G00015 <=> GDP + G00178
KEGG reaction R06015

## Equation
GDP-L-fucose + G00015 <=> GDP + G00178

## Enzymes
  glycoprotein 3-alpha-L-fucosyltransferase (EC 2.4.1.214)

## Orthologs
  glycoprotein 3-alpha-L-fucosyltransferase (K00753): Arabidopsis FUT12, FUT11

## Cross-references
  RHEA: 24447
